Pathway figure: Schematic depiction of the metabolic networks active during latent HIV‐1 infection in microglial cells
Paper: Glycolysis downregulation is a hallmark of HIV‐1 latency and sensitizes infected cells to oxidative stress. Iart Luca Shytaj, et al. EMBO Mol Med. 2021 Aug 9;13(8):e13901. PMC8350904, EV4
Candidate Homo sapiens genes, from OCR of the figure and alias matching: SDHA, FH, KLK15, PGLS, DECR1, FBP1, RPIA, HK1, KCNA4, KLK1, HOOK1, TAC4, GCK, MAP4K2, FAM20C, G6PD, UBL4A, H6PD, ACLY, MDH1, PGD, PHGDH, TKT, DDR2, TEP1, SEC62, TNP1, PCK1, PGM1, GPI, GNPDA1, PGK1, PFKL, PFKM, PFKP, ALDOA, GAPDH, GAPDHP44, PGAM4, ENO1, PKLR, LDHAL6A

Caption: The regulation of metabolic pathways was reconstructed based on the metabolomic data of latently infected microglial cells (HC69) as compared to their uninfected counterpart (C20). Enzymes are shown in italics. The figure includes the main energetic pathways described in the paper, as well as relevant connections with pathways that were significantly enriched in the analysis shown in Fig . The red lines indicate the pathway proposed to be active in latently infected cells. Solid lines indicate direct connections. Dashed lines indicate indirect connections involving intermediate metabolites not shown in the figure. Networks were built using the Cytoscape software (http://www.cytoscape.org) and the MetScape plugin (http://metscape.ncibi.org/tryplugin.html) (Gao et al, ) and adapted using Adobe Illustrator (v 16.03). Nicotinamide and glycerolipid pathways were included in the figure as they were found to be significantly enriched [nicotinamide (Q statistic = 45.127, P = 0.0069702 and FDR= 0.010205); glycerolipid (Q statistic = 80.501, P = 0.015301 and FDR= 0.020291)] in latently infected cells, although they were not comprised in the top 25 list in Fig . ACLY = ATP citrate lyase; ACO = aconitase; ADPGK = ADP‐dependent glucokinase; ALDO = fructose 1,6 bisphosphate aldolase; ENO1 = enolase 1; FBP1 = fructose‐bisphosphatase; PFK = phosphofructokinase 1; FH = fumarate hydratase; H6PD = hexose‐6‐phosphate dehydrogenase; HK1 = hexokinase 1; G6PD = glucose‐6‐phosphate dehydrogenase; GAPDH = glyceraldehyde 3‐phosphate dehydrogenase; GCK = glucokinase; GPDH = glycerol 3‐phosphate dehydrogenase; GPI = glucose‐6‐phosphate isomerase; KORA = ketoglutarate dehydrogenase A; IDH = isocitrate dehydrogenase; LDHAL6A = lactate dehydrogenase A like 6A; MDH1 = malate dehydrogenase 1; PCK1 phosphoenolpyruvate carboxykinase 1; PFK = phosphofructokinase; PGAM4 = phosphoglycerate mutase family member 4; PGD = 6‐phosphogluconate dehydrogenase; PGK1 = phosphoglycerate kinase 1; PGLS = 6‐phosphogluconolactonase; PGM1 = phosphoglucomutase 1; PKLR = pyruvate kinase L/R; PRPS1 = ribose phosphate pyrophosphokinase 1; RPIA = ribose 5‐phosphate isomerase; SDHA = succinate dehydrogenase complex flavoprotein subunit A; SUCD = succinate semialdehyde dehydrogenase; TKT = transketolase; TPI = triose phosphate isomerase.
